Pathway figure: Diagram of the roles and its signaling pathway of Cyclin B3 in oocyte meiosis
Paper: Cyclin B3: an anaphase onset controller in meiosis. Yu Zhang, et al. Cell Cycle. 2015;14(19):3013-3013. PMC4825606, Figure 1
Automatic matches of the figure's words to Homo sapiens gene names (unchecked): BUB3, CCNB3, CCNB1, APC
